MNXR198413: Acyl Coenzyme A Oxidase

Reaction: butanoyl-CoA + O2 = (2E)-butenoyl-CoA + H2O2
Mass and charge balanced.
Compounds:
- butanoyl-CoA (MNXM1104300; chebi:57371), C25H38N7O17P3S, charge -4, SMILES CCCC(=O)SCCNC(=O)CCNC(=O)[C@H](O)C(C)(C)COP(=O)([O-])OP(=O)([O-])OC[C@H]1O[C@@H](N2C=NC3=C2N=CN=C3N)[C@H](O)[C@@H]1OP(=O)([O-])[O-]
- O2 (MNXM735438; chebi:15379), O2, charge 0, SMILES O=O
- (2E)-butenoyl-CoA (MNXM1363936; chebi:57332), C25H36N7O17P3S, charge -4, SMILES C/C=C/C(=O)SCCNC(=O)CCNC(=O)[C@H](O)C(C)(C)COP(=O)([O-])OP(=O)([O-])OC[C@H]1O[C@@H](N2C=NC3=C2N=CN=C3N)[C@H](O)[C@@H]1OP(=O)([O-])[O-]
- H2O2 (MNXM732620; chebi:16240), H2O2, charge 0, SMILES [H]OO[H]
EC numbers: 1.3.3.6 (acyl-CoA oxidase)

The same reaction in each source database:
- BiGG HMR_3102 (Acyl Coenzyme A Oxidase): Hydrogen peroxide + Crotonoyl-CoA = O2 O2 + Butanoyl-CoA
- Rhea 41964: butanoyl-CoA + O2 = (2E)-butenoyl-CoA + H2O2
- ModelSEED rxn31221 (acyl-CoA oxidase; ACYL-COA-OXIDASE-RXN.x.metaexp.BUTYRYL-COA_CROTONYL-COA; acyl coenzyme A oxidase; acyl-CoA:oxygen 2-oxidoreductase; fatty acyl-CoA oxidase; fatty acyl-coenzyme A oxidase): O2 + Butyryl-CoA = H2O2 + Crotonyl-CoA
- ModelSEED rxn35683 (acyl-CoA oxidase; ACYL-COA-OXIDASE-RXN.c.metaexp.BUTYRYL-COA_CROTONYL-COA; acyl coenzyme A oxidase; acyl-CoA:oxygen 2-oxidoreductase; fatty acyl-CoA oxidase; fatty acyl-coenzyme A oxidase): O2 + Butyryl-CoA = H2O2 + Crotonyl-CoA
- ModelSEED rxn38015 (ACYL-COA-OXIDASE-RXN.n.maizeexp.BUTYRYL-COA_CROTONYL-COA; acyl coenzyme A oxidase; acyl-CoA oxidase; acyl-CoA:oxygen 2-oxidoreductase; fatty acyl-CoA oxidase; fatty acyl-coenzyme A oxidase): O2 + Butyryl-CoA = H2O2 + Crotonyl-CoA
- VMH HMR_3102: O2 + Butanoyl-CoA => Hydrogen peroxide + crotonoyl-CoA(4-)
